MNXR108230: D-glucoside glucohydrolase

Reaction: D-glucose (MNXM1364061) + ROH (MNXM162349) = beta-D-Glucoside (MNXM729756) + H2O (WATER)
Not balanced or not checked.
Compounds:
- D-glucose (MNXM1364061; chebi:4167), C6H12O6, charge 0, SMILES OC[C@H]1OC(O)[C@H](O)[C@@H](O)[C@@H]1O
- ROH (MNXM162349; keggC:C01335), H4O*, charge 0, SMILES [H]O[*]([H])([H])[H]
- beta-D-Glucoside (MNXM729756; keggC:C00963), C6H11O6*, charge 0, SMILES [*]O[C@@H]1O[C@H](CO)[C@@H](O)[C@H](O)[C@H]1O
- H2O (WATER; mnx:WATER), H2O, charge 0, SMILES [H]O[H]
EC numbers: 3.2.1.21 (beta-glucosidase)

The same reaction in each source database:
- KEGG R03527 (D-glucoside glucohydrolase): beta-D-Glucoside + H2O <=> D-Glucose + ROH
